N-acetyltransferase Eis (gene EIS, UniProt P9WFK7, HMDBP12621); also called Aminoglycoside N-acetyltransferase, Enhanced intracellular survival protein, Protein-lysine N-acetyltransferase

Organism: Mycobacterium tuberculosis H37Rv
EC: 2.3.1.-
Specific function: Effector that is released into the host cell and affects host immune responses; it negatively modulates inflammation, macrophage autophagy, and cell death through redox-dependent signaling (PubMed:17259625, PubMed:21187903). Acts as an acetyltransferase. Acetylates 'Lys-55' of dual-specificity protein phosphatase 16 (DUSP16)/mitogen-activated protein kinase phosphatase-7 (MKP-7), a JNK-specific phosphatase; this leads to the inhibition of JNK-dependent autophagy, phagosome maturation, and ROS (reactive oxygen species) generation for enhanced intracellular survival of M.tuberculosis (PubMed:22547814). Inhibits Con A-mediated T-cell proliferation in vitro (PubMed:17449476). Treatment of T-cells with Eis inhibits ERK1/2, JAK pathway, and subsequent production of tumor necrosis factor-alpha (TNF-alpha) and interleukin-4 (IL-4); on the contrary, there is increased production of interferon-gamma (IFN-gamma) and interleukin-10 (IL-10), which indicates that immunity in response to Eis treatment is skewed away from a protective T(H)1 response and Eis disturbs the cross regulation of T-cells (PubMed:17449476). When expressed in M.smegmatis, enhances intracellular survival of the bacteria in host macrophages during infection (PubMed:10629183).Can also acetylate multiple amine groups of many aminoglycoside (AG) antibiotics, leading to their inactivation, and thus contributes to drug resistance (PubMed:19906990, PubMed:21628583, PubMed:24106131). Is also able to acetylate and deactivate the cyclic peptide antibiotic capreomycin, but not the other anti-tuberculous drugs isoniazid and pyrazinamide (PubMed:23233486). Acetylates kanamycin (KAN) more efficiently than amikacin (AMK), even though Eis seems to bind AMK with higher affinity (PubMed:19906990). Does not acetylate and inactivate streptomycin, apramycin and spectinomycin (PubMed:19906990, PubMed:21628583).
Domains: Acetyltransf_17 (PF17668), SCP2_2 (PF13530)

Associated metabolites:
Apramycin

Gene Ontology:
Biological process: interaction with host; aminoglycoside antibiotic catabolic process; effector-mediated defense to host-produced reactive oxygen species; modulation by symbiont of host inflammatory response; modulation by symbiont of host innate immune response; modulation by symbiont of host programmed cell death; suppression by symbiont of host defense-related programmed cell death; response to antibiotic
Cellular component: cytosol; host extracellular space; host cell cytoplasmic vesicle; bacterial extracellular vesicle
Molecular function: aminoglycoside N-acetyltransferase activity; identical protein binding

References:
PMID 9634230, PMID 21969609, PMID 10629183, PMID 11401966, PMID 17449476, PMID 19906990, PMID 21187903, PMID 23233486, PMID 21628583, PMID 22547814, PMID 24106131, PMID 27010218